# Migratory DCs
Organism: Homo sapiens
Source: CellTypist, cell subtype

Members (6):
CCL19, CCR7, EBI3, ENTHD1, FCGR2C, TRBV10-2